Organism: Bacillus subtilis 168
Source: SubtiWiki

Genes in order:
1. kinC (BSU_14490): two-component sensor kinase
2. ykqA (BSU_14500): unknown
3. ktrC (BSU_14510): glutamate-controlled potassium channel KtrC-KtrD, peripheric membrane component

Sigma factor: sigA
Activated by: spo0A

Operon: kinC to ktrC operon
